Target: SYNGAP1
Organism: Homo sapiens
Identifier: Q96PV0
Protein name: Ras/Rap GTPase-activating protein SynGAP

Regulation collected from pathway and interaction resources:
- CAMK2A (Calcium/calmodulin-dependent protein kinase type II subunit alpha) activates (majority of sources) or inhibits SYNGAP1 [CA1, Cui2007, HPRD, PhosphoPoint, PhosphoSite, SIGNOR, Wang, iPTMnet; PMID 9620694, 11278737, 12951199, 14970204, 15312654, 15358237]
- CDK5 (Cyclin-dependent kinase 5) activates SYNGAP1 [SIGNOR; PMID 26912996]
- KDR (Vascular endothelial growth factor receptor 2) acts on SYNGAP1 [HPRD, PhosphoPoint; PMID 9405464]
- PDGFRB (Platelet-derived growth factor receptor beta) acts on SYNGAP1 [HPRD, PhosphoPoint; PMID 1374684]
- ULK1 (Serine/threonine-protein kinase ULK1) acts on SYNGAP1 [HPRD, Lit-BM-17, PhosphoPoint; PMID 15014045]
- ULK2 (Serine/threonine-protein kinase ULK2) acts on SYNGAP1 [HPRD, PhosphoPoint; PMID 15014045]
- E2F4 (Transcription factor E2F4) regulates transcription of SYNGAP1 [HTRIdb; PMID 17531812]
- EGR1 (Early growth response protein 1) regulates transcription of SYNGAP1 [HOCOMOCO, PAZAR, ReMap, DoRothEA confidence B; PMID 20690147]
- FOXP3 (Forkhead box protein P3) regulates transcription of SYNGAP1 [HTRIdb; PMID 20554955]
- Phosphorylation at Ser779 by CAMK2A [SIGNOR; PMID 14970204]
- Phosphorylation at Ser780 by CAMK2A [SIGNOR; PMID 14970204]
- Phosphorylation at Ser1073 by CAMK2A [HPRD, SIGNOR; PMID 14970204, 15358237]
- Phosphorylation at Thr1077 by CAMK2A [HPRD, SIGNOR; PMID 15358237]
- Phosphorylation at Ser1138 by CAMK2A [HPRD, SIGNOR; PMID 14970204]
- Binding partners, no direction known: DLG3 [HPRD, Lit-BM-17; PMID 9581761]; ELAVL3 [HINT, IntAct; PMID 36950384, 37207277]; HNRNPA2B1 [HINT, IntAct; PMID 36950384, 37207277]; ISL1 [HINT, IntAct; PMID 36950384, 37207277]; LDB1 [HINT, IntAct; PMID 36950384, 37207277]

Intercellular roles and location: intracellular, transmembrane
SIGNOR pathways: Glutamatergic synapse